IMPACT: pathway-derived functional interactions
Reactome functional interaction network. Organism: Homo sapiens.

- IMPACT is acted on by [expression control] GABPA.
- IMPACT is functionally linked, without direction, to [same complex, shared input] FAU, GCN1, RPL10, RPL10A, RPL11, RPL12, RPL13, RPL13A, RPL14, RPL15, RPL17, RPL18, RPL18A, RPL19, RPL21, RPL22, RPL23, RPL23A, RPL24, RPL26, RPL27, RPL27A, RPL28, RPL29, RPL3, RPL30, RPL31, RPL32, RPL34, RPL35, RPL35A, RPL36, RPL36A, RPL37, RPL37A, RPL38, RPL39, RPL4, RPL41, RPL5, RPL6, RPL7, RPL7A, RPL8, RPL9, RPLP0, RPLP1, RPLP2, RPS10, RPS11, RPS12, RPS13, RPS14, RPS15, RPS15A, RPS16, RPS17, RPS18, RPS19, RPS2, RPS20, RPS21, RPS23, RPS24, RPS25, RPS26, RPS27, RPS27A, RPS28, RPS29, RPS3, RPS3A, RPS4X, RPS4Y1, RPS5, RPS6, RPS7, RPS8, RPS9, RPSA, UBA52.